An enzyme

This enzyme is Deleted entry.
EC 1.3.1.59
Class: Oxidoreductases > Acting on the CH-CH group of donors > With NAD+ or NADP+ as acceptor

[Comment]
* Deleted entry: 1,2-dihydroxy-3-methyl-1,2-dihydrobenzoate dehydrogenase. No evidence in the paper cited that the enzyme exists

[History]
* EC 1.3.1.59 created 2000, deleted 2006
